P15RS on the canonical Wnt signaling pathway
p15RS Attenuates Wnt/β-Catenin Signaling by Disrupting β-Catenin·TCF4 Interaction. Yinyuan Wu, et al. J Biol Chem. 2010 Nov 5;285(45):34621-34631. PMC2966078, F6

A model to demonstrate the inhibitory role of p15RS on the canonical Wnt signaling pathway. In the quiescent state (without Wnt), p15RS interacts with TCF4 on the promoters of Wnt-target genes and inhibits transcription. When Wnt signaling is activated, β-catenin translocates into the nucleus to interact with p15RS thereafter removing p15RS from its association with TCF4, allowing β-catenin·TCF4 binding to the promoter to initiate gene transcription.

Text mining of the figure suggests these Homo sapiens genes: WNT2B, WNT6, WNT11, RPRD1A, WNT10A, WNT5A, WNT3, WNT10B, WNT7B, WNT9B, WNT2, WNT5B, WNT8B, TCF4, WNT8A, WNT4, WNT3A, WNT9A, WNT1, WNT7A, WNT16
